MNXR187504: reaction in the MetaNetX namespace

Reaction: 3,4,15-triacetoxyscirpenol + Reduced flavin + O2 = 3-acetylneosolaniol + Flavin + H2O
Not balanced or not checked.
Compounds:
- 3,4,15-triacetoxyscirpenol (MNXM163663; metacycM:CPD-18413), C21H28O8, charge 0, SMILES CC(=O)OC[C@]12CCC(C)=C[C@H]1O[C@@H]1[C@H](OC(C)=O)[C@@H](OC(C)=O)[C@@]2(C)C12CO2
- Reduced flavin (MNXM728242; seedM:cpd21035), C12H11N4O2*, charge 0, SMILES [*]N1C2=CC(C)=C(C)C=C2NC2C(=O)NC(=O)N=C21
- O2 (MNXM735438; chebi:15379), O2, charge 0, SMILES O=O
- 3-acetylneosolaniol (MNXM164211; metacycM:CPD-18414), C21H28O9, charge 0, SMILES CC(=O)OC[C@]12C[C@H](O)C(C)=C[C@H]1O[C@@H]1[C@H](OC(C)=O)[C@@H](OC(C)=O)[C@@]2(C)C12CO2
- Flavin (MNXM729101; seedM:cpd11630), C12H9N4O2*, charge 0, SMILES [*]N1C2=CC(C)=C(C)C=C2N=C2C(=O)NC(=O)N=C21
- H2O (WATER; mnx:WATER), H2O, charge 0, SMILES [H]O[H]

The same reaction in each source database:
- ModelSEED rxn47546: O2 + Reduced flavin + 3,4,15-triacetoxyscirpenol = H2O + H+ + Flavin + 3-acetylneosolaniol
